Organism: Homo sapiens
Category: Drug Action

## Compounds and other labels in the diagram
Norepinephrine

Pathway: Norepinephrine Drug Metabolism Action Pathway (SMP0142826, PW144494)